Category: Endoplasmic reticulum membrane
Organism: Homo sapiens
Source: TopDB, membrane

Members (230):
AADAC, ABCD4, ABCG1, ABHD12, ACER3, AGPAT3, ALOX5AP, AMFR, APH1A, ASPH, ATF6, ATL1, ATP13A1, ATP2A2, ATP6AP1, ATP6AP2, BCAP29, BCAP31, BET1, BSCL2, CAMLG, CANT1, CANX, CDS2, CEPT1, CERS2, CERS4, CERS5, CERS6, CKAP4, CLPTM1L, CNIH2, CREB3L3, CYB5A, CYB5R3, CYBC1, CYP19A1, CYP1A1, CYP1A2, CYP1B1, CYP2A13, CYP2A6, CYP2C8, CYP2D6, CYP2E1, CYP2R1, CYP3A4, CYP3A5, CYP3A7, CYP46A1
CYP51A1, CYP7A1, DAD1, DDOST, DERL1, DERL2, DERL3, DGAT1, DHCR24, DIPK1A, DIPK1B, DMPK, DNAJB12, DNAJC1, DOLK, DPAGT1, DPM3, DSE, EBP, EIF2AK3, ELOVL4, ELOVL7, EMC1, EMC3, EMC6, ERAP2, ERGIC1, ERGIC2, ERLIN1, ERLIN2, ERMP1, ERN1, ESYT1, EXTL3, FDFT1, FICD, G6PC1, G6PC2, G6PC3, GET1, GGCX, GPAA1, GRAMD1C, HERPUD1, HHAT, HMGCR, HMOX1, HSD11B1, ICMT, IKBIP
IL15RA, INSIG1, INSIG2, IRAG2, ITPR1, ITPR3, JAGN1, KDSR, KTN1, LMAN1, LMAN2L, LMBRD1, LMF1, LMF2, MAN1B1, MBOAT7, MGST2, MIA3, MLANA, MLEC, MMGT1, MOGS, MOSPD2, MYRF, NCLN, NOX4, ORMDL3, OSBPL8, PARP16, PEMT, PGAP1, PIEZO1, PIGA, PIGK, PIGM, PIGS, PIGT, PIGU, PIGV, PLD3, PLN, PMEL, POMT1, POR, PORCN, PSEN2, PSENEN, PTDSS1, PTDSS2, PTGFRN
PTGIS, PTPN1, PTPN5, RETREG1, RETREG2, RHBDD1, RHBDF1, RHBDF2, RIC3, RNF13, RTN3, RTN4, SAMD8, SARAF, SCAP, SCD, SEC11C, SEC22B, SEC61A1, SEC62, SEL1L, SELENOS, SERINC1, SGPL1, SLC18A1, SLC35A2, SOAT1, SOAT2, SPCS1, SPCS2, SPPL2C, SPPL3, SPTLC1, SPTSSA, SRD5A2, SREBF1, SREBF2, SRPRB, SSR1, SSR2, SSR3, SSR4, STIM2, STING1, STX17, SYVN1, TAP1, TAP2, TAPBP, TECR
TEX264, TLR3, TLR7, TLR9, TMBIM6, TMED10, TMED4, TMED9, TMEM147, TMEM259, TMX3, TUSC3, TXNDC11, UBE2J2, UGT1A1, UGT1A3, UGT1A4, UGT1A8, UGT1A9, UGT2B15, UGT2B4, UGT2B7, UNC93B1, USP19, VAPA, VAPB, VKORC1, ZDHHC9, ZMPSTE24, ZNRF4